L-tryptophan biosynthesis in Thiobacillus denitrificans (strain ATCC 25259 / T1)

Class: Amino-acid biosynthesis

Sub-pathway: L-tryptophan from chorismate
Step 2 of 5: Anthranilate phosphoribosyltransferase, gene trpD (Tbd_2223), UniProt Q3SGS1, EC 2.4.2.18
  N-(5-phospho-beta-D-ribosyl)anthranilate + diphosphate = 5-phospho-alpha-D-ribose 1-diphosphate + anthranilate [RHEA:11768]
  Cofactors: Mg(2+)
  Function: Catalyzes the transfer of the phosphoribosyl group of 5-phosphorylribose-1-pyrophosphate (PRPP) to anthranilate to yield N-(5'-phosphoribosyl)-anthranilate (PRA).
  Evidence for the pathway: by sequence model
Step 3 of 5: N-(5'-phosphoribosyl)anthranilate isomerase, gene trpF (Tbd_1915), UniProt Q3SHL8, EC 5.3.1.24
  N-(5-phospho-beta-D-ribosyl)anthranilate = 1-(2-carboxyphenylamino)-1-deoxy-D-ribulose 5-phosphate [RHEA:21540]
  Evidence for the pathway: by sequence model
Step 4 of 5: Indole-3-glycerol phosphate synthase, gene trpC (Tbd_2222), UniProt Q3SGS2, EC 4.1.1.48
  1-(2-carboxyphenylamino)-1-deoxy-D-ribulose 5-phosphate + H(+) = (1S,2R)-1-C-(indol-3-yl)glycerol 3-phosphate + CO2 + H2O [RHEA:23476]
  Evidence for the pathway: by sequence model
Step 5 of 5: Tryptophan synthase alpha chain, gene trpA (Tbd_1913), UniProt Q3SHM0, EC 4.2.1.20
  (1S,2R)-1-C-(indol-3-yl)glycerol 3-phosphate + L-serine = D-glyceraldehyde 3-phosphate + L-tryptophan + H2O [RHEA:10532]
  Evidence for the pathway: by sequence model
Step 5 of 5: Tryptophan synthase beta chain, gene trpB (Tbd_1914), UniProt Q3SHL9, EC 4.2.1.20
  (1S,2R)-1-C-(indol-3-yl)glycerol 3-phosphate + L-serine = D-glyceraldehyde 3-phosphate + L-tryptophan + H2O [RHEA:10532]
  Cofactors: pyridoxal 5'-phosphate
  Evidence for the pathway: by sequence model
